Text mining of the figure suggests these Homo sapiens genes: PFKFB3, HK2, GAPDH, LDHA

Caption: Warburg effect advantage for cancer cells—biomass and NADPH production. The main metabolic pathways contributing to biomass production in a cancer cell as nucleotide synthesis, the pentose phosphate pathway, serine synthesis, glutaminolysis, cholesterol synthesis, and fatty-acid synthesis are presented. In addition, the inhibitors of enzymes/proteins involved in the Warburg effect together with their targets are presented on the graph. ADP adenosine diphosphate, ATP adenosine triphosphate, GAPDH glyceraldehyde 3-phosphate dehydrogenase, GLUT-1 glucose transporter 1, HK-2 hexokinase-2, LDHA lactate dehydrogenase A, MCT-4 monocarboxylate transporter 4, NAD+ nicotinamide adenine dinucleotide, oxidized form, NADH nicotinamide adenine dinucleotide, reduced form, PFKFB3 6-phosphofructo-2-kinase/fructose-2,6-biphosphatase 3, PKM2 pyruvate kinase M2, TCA tricarboxylic acid, THF tetrahydrofolate
Paper: The Warburg effect: a score for many instruments in the concert of cancer and cancer niche cells. Martyna Jaworska, et al. Pharmacol Rep. 2023;75(4):876-890. PMC10374743, F2
Pathway figure: Warburg effect: a score for many instruments in the concert of cancer and cancer niche cells
